Relations of Homo sapiens CPEB4 in Comparative Toxicogenomics Database, through Pathway Commons
Gene-to-gene relations here were derived automatically, often by joining two papers through a shared chemical. They need not mean that one gene acts on the other.

CPEB4 has its expression controlled by DDIT3 [PMID 38282657]; MEG8 [PMID 38282657]; NOG [PMID 27188386]; PIK3CA [PMID 20453058]; TGFB1 [PMID 38282657].
CPEB4 has its state changed by AQP7 [PMID 11972053, 32406909]; AQP9 [PMID 11972053, 19341753, 32406909]; AS3MT [PMID 28537708, 32406909]; CTSL [PMID 23968587, 32406909]; GSTO1 [PMID 16930657, 32406909]; PNP [PMID 12928150, 19248796, 32406909]; SLCO1B1 [PMID 16479312, 32406909].
CPEB4 is affected by 2,2',4,4'-Tetrabromodiphenyl ether [PMID 19095052]; 2,3,7,8-tetrachlorodibenzodioxine [PMID 19770486, 21632981]; Arsenic [PMID 18414638]; CGP 52608 [PMID 28238834]; Copper [PMID 20971185]; Delta(9)-tetrahydrocannabinol [PMID 18454173]; FR900359 [PMID 37730182]; N(alpha)-methyl-L-tryptophan [PMID 31054353]; Silver [PMID 26014281]; aconitic acid [PMID 38282657]; acrolein [PMID 32699268]; acrylamide [PMID 32763439]; aflatoxin B1 [PMID 21632981, 21641981, 27153756]; all-trans-retinoic acid [PMID 23724009, 33167477]; alpha-pinene [PMID 32699268]; arsenite(3-) [PMID 32406909]; azathioprine [PMID 22623647]; benzo[a]pyrene [PMID 19770486, 20106945, 21632981, 21871943, 22316170, 26238291 and 1 more]; benzo[a]pyrene diol epoxide I [PMID 19150397, 20018196]; bisphenol A [PMID 25181051, 30903817, 32145629]; caffeine [PMID 35688186]; carbamazepine [PMID 25979313]; cisplatin [PMID 27392435]; cobalt dichloride [PMID 19320972]; copper(II) oxide [PMID 22077320].
CPEB4 is affected by copper(II) sulfate [PMID 19549813]; crocidolite asbestos [PMID 18687144]; cyclosporin A [PMID 20106945, 21632981, 25562108]; dorsomorphin [PMID 27188386]; ethyl methanesulfonate [PMID 23649840]; formaldehyde [PMID 23649840]; leflunomide [PMID 28988120]; methyl methanesulfonate [PMID 23649840]; methylisothiazolinone [PMID 31629900]; methylmercury chloride [PMID 28001369]; naphthoquinone [PMID 23811387]; ozone [PMID 32699268]; paracetamol [PMID 21420995, 22230336, 33387578]; perfluorononanoic acid [PMID 32588087]; phenobarbital [PMID 19159669]; phenylmercury acetate [PMID 26272509, 27188386]; ribonucleotide; sulforaphane [PMID 31838189]; torcetrapib [PMID 23228038]; trichostatin A [PMID 28542535]; triclosan [PMID 30510588]; urethane [PMID 28818685]; valproic acid [PMID 15901671, 29154799]; volatile organic compound [PMID 32699268].
CPEB4 is in a complex with G3BP1; RORA.